Organism: Pseudomonas entomophila (strain DSM 28517 / CCUG 61470 / CECT 7985 / L48)

Sub-pathway: sn-glycerol 3-phosphate from glycerol
Step 1 of 1: Glycerol kinase, gene glpK (PSEEN1197), UniProt Q1IE16, EC 2.7.1.30
  glycerol + ATP = sn-glycerol 3-phosphate + ADP + H(+) [RHEA:21644]
  Regulation: Inhibited by fructose 1,6-bisphosphate (FBP).
  Evidence for the pathway: by sequence model

Pathway: glycerol degradation via glycerol kinase pathway (polyol metabolism) in Pseudomonas entomophila (strain DSM 28517 / CCUG 61470 / CECT 7985 / L48).
